Butanoate metabolism in Escherichia coli DH1
Subsystem of iEcDH1_1363, a genome-scale metabolic model of Escherichia coli DH1. It holds 1 reaction and 2 genes.
The model file names no subsystems; reactions are grouped by the subsystem or pathway that their identifiers have in BiGG, VMH, KEGG or MetaCyc, so a group may be only a fragment of its pathway.

1. HCO3 equilibration reaction, EC 4.2.1.1
   CO2 + H2O <=> H+ + Bicarbonate  (cytosol)
   Genes: EcDH1_3476 or EcDH1_3267
   Rhea 10749, 10748; KEGG R10092, R00132; MetaNetX MNXR100482

Genes: EcDH1_3476, EcDH1_3267